iEKO11_1354: Murein Recycling
Organism: Escherichia coli KO11FL
38 reactions and 29 genes.

- D-Alanyl-D-alanine + H2O → 2 D-Alanine in the cytosol. D-alanine-D-alanine dipeptidase (EC 3.4.13.22), encoded by EKO11_2332.
- H2O + Two disacharide linked murein units, tripeptide crosslinked tetrapeptide (A2pm->D-ala) (middle of chain) → Two linked disacharide tetrapeptide and tripeptide murein units (uncrosslinked, middle of chain) in the periplasm. Murein D,D-endopeptidase (murein3px4p) (periplasm), encoded by EKO11_0536 or EKO11_1437 or EKO11_1620.
- Two linked disacharide tetrapeptide and tripeptide murein units (uncrosslinked, middle of chain) → N-Acetyl-D-glucosamine(anhydrous)N-Acetylmuramyl-tripeptide + N-Acetyl-D-glucosamine(anhydrous)N-Acetylmuramyl-tetrapeptide in the periplasm. Murein lytic transglycosylase (murein4p3p) (periplasm), encoded by EKO11_2662 or EKO11_1175 or EKO11_0765 or EKO11_3921 or mltA or EKO11_1074.
- N-Acetyl-D-glucosamine(anhydrous)N-Acetylmuramyl-tripeptide + H2O → L-alanine-D-glutamate-meso-2,6-diaminoheptanedioate + N-Acetyl-D-glucosamine(anhydrous)N-Acetylmuramic acid in the periplasm. N-Acetyl-D-glucosamine(anhydrous)N-Acetylmuramyl-tripeptide amidase (periplasm), encoded by EKO11_1294 or EKO11_0924 or EKO11_4143.
- L-alanine-D-glutamate-meso-2,6-diaminoheptanedioate [periplasm] + ATP [cytosol] + H2O [cytosol] → L-alanine-D-glutamate-meso-2,6-diaminoheptanedioate [cytosol] + ADP [cytosol] + H+ [cytosol] + Phosphate [cytosol]. Tripeptide (LalaDgluMdap) transport via ABC system (periplasm), encoded by EKO11_2518 and EKO11_2608 and EKO11_2607 and EKO11_2606 and EKO11_2605.
- L-alanine-D-glutamate-meso-2,6-diaminoheptanedioate + H2O → Meso-2,6-Diaminoheptanedioate + L-alanine-D-glutamate in the cytosol. L-alanyl-gamma-D-glutamyl-meso-diaminopimelate hydrolase, encoded by EKO11_2524.
- L-alanine-D-glutamate ⇌ L-alanine-L-glutamate in the cytosol. L-alanyl-gamma-glutamate epimerase (EC 5.1.1.20), encoded by EKO11_2525.
- L-alanine-L-glutamate + H2O → L-Alanine + L-Glutamate in the cytosol. L-alanyl-gamma-L-glutamate peptidase (EC 3.4.13.18), encoded by EKO11_3570.
- L-alanine-D-glutamate-meso-2,6-diaminoheptanedioate + ATP + UDP-N-acetylmuramate → ADP + H+ + Phosphate + UDP-N-acetylmuramoyl-L-alanyl-D-gamma-glutamyl-meso-2,6-diaminopimelate in the cytosol. UDP-N-acetylmuramate:L-alanyl-gamma-D-glutamyl-meso-diaminopimelate ligase, encoded by EKO11_4078.
- N-Acetyl-D-glucosamine(anhydrous)N-Acetylmuramic acid [periplasm] + H+ [periplasm] → N-Acetyl-D-glucosamine(anhydrous)N-Acetylmuramic acid [cytosol] + H+ [cytosol]. GlcNAc-anhMurNAc transport in via proton symport (periplasm), encoded by EKO11_3413.
- N-Acetyl-D-glucosamine(anhydrous)N-Acetylmuramic acid + H2O → N-Acetyl-D-glucosamine + 1,6-anhydrous-N-Acetylmuramate in the cytosol. N-Acetyl-D-glucosamine(anhydrous)N-Acetylmuramyl beta -1,4-N-acetylglucosaminidase, encoded by EKO11_2727.
- N-Acetyl-D-glucosamine + ATP → N-Acetyl-D-glucosamine 6-phosphate + ADP + H+ in the cytosol. N-acetylglucosamine kinase (EC 2.7.1.59), encoded by EKO11_2715.
- 1,6-anhydrous-N-Acetylmuramate + ATP + H2O → N-acetylmuramate 6-phosphate + ADP + H+ in the cytosol. 1,6-anhydrous-N-Acetylmuramate kinase, encoded by EKO11_2134.
- N-Acetyl-D-glucosamine(anhydrous)N-Acetylmuramyl-tripeptide [periplasm] + H+ [periplasm] → N-Acetyl-D-glucosamine(anhydrous)N-Acetylmuramyl-tripeptide [cytosol] + H+ [cytosol]. GlcNAc-anhMurNAc tripeptide transport in via proton symport (periplasm), encoded by EKO11_3413.
- N-Acetyl-D-glucosamine(anhydrous)N-Acetylmuramyl-tripeptide + H2O → L-alanine-D-glutamate-meso-2,6-diaminoheptanedioate + N-Acetyl-D-glucosamine(anhydrous)N-Acetylmuramic acid in the cytosol. N-Acetyl-D-glucosamine(anhydrous)N-Acetylmuramyl-tripeptide amidase, encoded by EKO11_3806.
- N-Acetyl-D-glucosamine(anhydrous)N-Acetylmuramyl-tripeptide + H2O → N-Acetyl-D-glucosamine + 1,6-anhydrous-N-Acetylmuramyl-tripeptide in the cytosol. N-Acetyl-D-glucosamine(anhydrous)N-Acetylmuramyl-tripeptide beta -1,4-N-acetylglucosaminidase, encoded by EKO11_2727.
- 1,6-anhydrous-N-Acetylmuramyl-tripeptide + H2O → L-alanine-D-glutamate-meso-2,6-diaminoheptanedioate + 1,6-anhydrous-N-Acetylmuramate in the cytosol. Anhydrous-N-Acetylmuramyl-tripeptide amidase, encoded by EKO11_3806.
- N-Acetyl-D-glucosamine(anhydrous)N-Acetylmuramyl-tetrapeptide + H2O → L-alanine-D-glutamate-meso-2,6-diaminoheptanedioate-D-alanine + N-Acetyl-D-glucosamine(anhydrous)N-Acetylmuramic acid in the periplasm. N-Acetyl-D-glucosamine(anhydrous)N-Acetylmuramyl-tetrapeptide amidase (periplasm), encoded by EKO11_1294 or EKO11_0924 or EKO11_4143.
- L-alanine-D-glutamate-meso-2,6-diaminoheptanedioate-D-alanine + H2O → L-alanine-D-glutamate-meso-2,6-diaminoheptanedioate + D-Alanine in the periplasm. Tetrapeptide L,D-carboxypeptidase (periplasm), no gene assigned.
- L-alanine-D-glutamate-meso-2,6-diaminoheptanedioate-D-alanine [periplasm] + ATP [cytosol] + H2O [cytosol] → L-alanine-D-glutamate-meso-2,6-diaminoheptanedioate-D-alanine [cytosol] + ADP [cytosol] + H+ [cytosol] + Phosphate [cytosol]. Tetrapeptide (LalaDgluMdapDala) transport via ABC system (periplasm), encoded by EKO11_2609 and EKO11_2608 and EKO11_2607 and EKO11_2606 and EKO11_2605.
- L-alanine-D-glutamate-meso-2,6-diaminoheptanedioate-D-alanine + H2O → L-alanine-D-glutamate-meso-2,6-diaminoheptanedioate + D-Alanine in the cytosol. Tetrapeptide L,D-carboxypeptidase, encoded by EKO11_2663.
- L-alanine-D-glutamate-meso-2,6-diaminoheptanedioate-D-alanine + ATP + UDP-N-acetylmuramate → ADP + H+ + Phosphate + UDP-N-acetylmuramoyl-L-alanyl-D-gamma-glutamyl-meso-2,6-diaminopimelate-D-alanine in the cytosol. UDP-N-acetylmuramate:L-alanyl-gamma-D-glutamyl-meso-diaminopimelate-D-alanine ligase, encoded by EKO11_4078.
- H2O + UDP-N-acetylmuramoyl-L-alanyl-D-gamma-glutamyl-meso-2,6-diaminopimelate-D-alanine → D-Alanine + UDP-N-acetylmuramoyl-L-alanyl-D-gamma-glutamyl-meso-2,6-diaminopimelate in the cytosol. UDP-N-acetylmuramoyl-L-alanyl-D-gamma-glutamyl-meso-2,6-diaminopimelate-D-alanine L,D-carboxypeptidase, encoded by EKO11_2663.
- N-Acetyl-D-glucosamine(anhydrous)N-Acetylmuramyl-tetrapeptide + H2O → D-Alanine + N-Acetyl-D-glucosamine(anhydrous)N-Acetylmuramyl-tripeptide in the periplasm. N-Acetyl-D-glucosamine(anhydrous)N-Acetylmuramyl-tetrapeptide L,D-carboxypeptidase (periplasmic), no gene assigned.
- N-Acetyl-D-glucosamine(anhydrous)N-Acetylmuramyl-tetrapeptide [periplasm] + H+ [periplasm] → N-Acetyl-D-glucosamine(anhydrous)N-Acetylmuramyl-tetrapeptide [cytosol] + H+ [cytosol]. GlcNAc-anhMurNAc tetrapeptide transport in via proton symport (periplasm), encoded by EKO11_3413.
- N-Acetyl-D-glucosamine(anhydrous)N-Acetylmuramyl-tetrapeptide + H2O → L-alanine-D-glutamate-meso-2,6-diaminoheptanedioate-D-alanine + N-Acetyl-D-glucosamine(anhydrous)N-Acetylmuramic acid in the cytosol. N-Acetyl-D-glucosamine(anhydrous)N-Acetylmuramyl-tetrapeptide amidase, encoded by EKO11_3806.
- N-Acetyl-D-glucosamine(anhydrous)N-Acetylmuramyl-tetrapeptide + H2O → D-Alanine + N-Acetyl-D-glucosamine(anhydrous)N-Acetylmuramyl-tripeptide in the cytosol. N-Acetyl-D-glucosamine(anhydrous)N-Acetylmuramyl-tetrapeptide L,D-carboxypeptidase, encoded by EKO11_2663.
- N-Acetyl-D-glucosamine(anhydrous)N-Acetylmuramyl-tetrapeptide + H2O → N-Acetyl-D-glucosamine + 1,6-anhydrous-N-Acetylmuramyl-tetrapeptide in the cytosol. N-Acetyl-D-glucosamine(anhydrous)N-Acetylmuramyl-tetrapeptide beta -1,4-N-acetylglucosaminidase, encoded by EKO11_2727.
- 1,6-anhydrous-N-Acetylmuramyl-tetrapeptide + H2O → L-alanine-D-glutamate-meso-2,6-diaminoheptanedioate-D-alanine + 1,6-anhydrous-N-Acetylmuramate in the cytosol. Anhydrous-N-Acetylmuramyl-tetrapeptide amidase, encoded by EKO11_3806.
- 1,6-anhydrous-N-Acetylmuramyl-tetrapeptide + H2O → D-Alanine + 1,6-anhydrous-N-Acetylmuramyl-tripeptide in the cytosol. Anhydrous-N-Acetylmuramyl-tetrapeptide L,D-carboxypeptidase, encoded by EKO11_2663.
- H2O + Two disacharide linked murein units, pentapeptide crosslinked tetrapeptide (A2pm->D-ala) (middle of chain) → Two linked disacharide pentapeptide and tetrapeptide murein units (uncrosslinked, middle of chain) in the periplasm. Murein D,D-endopeptidase (murein5px4p) (periplasm), encoded by EKO11_0536 or EKO11_1437 or EKO11_1620.
- H2O + Three disacharide linked murein units (tetrapeptide crosslinked tetrapeptide (A2pm->D-ala) & tetrapeptide corsslinked tetrapeptide (A2pm->D-ala)) (middle of chain) → Three disacharide linked murein units (tetrapeptide crosslinked tetrapeptide (A2pm->D-ala), one uncrosslinked tetrapaptide) (middle of chain) in the periplasm. Murein D,D-endopeptidase (murein4px4px4p) (periplasm), encoded by EKO11_0536 or EKO11_1437 or EKO11_1620.
- Three disacharide linked murein units (tetrapeptide crosslinked tetrapeptide (A2pm->D-ala), one uncrosslinked tetrapaptide) (middle of chain) → N-Acetyl-D-glucosamine(anhydrous)N-Acetylmuramyl-tetrapeptide + Two disacharide linked murein units, tetrapeptide corsslinked tetrapeptide (A2pm->D-ala) (middle of chain) in the periplasm. Murein lytic transglycosylase (murein4px4p4p) (periplasm), encoded by EKO11_1074 or EKO11_2662 or EKO11_0765 or EKO11_1175 or EKO11_3921 or mltA.
- H2O + Two disacharide linked murein units, tetrapeptide corsslinked tetrapeptide (A2pm->D-ala) (middle of chain) → Two linked disacharide tetrapeptide murein units (uncrosslinked, middle of chain) in the periplasm. Murein D,D-endopeptidase (murein4px4p) (periplasm), encoded by EKO11_0536 or EKO11_1437 or EKO11_1620.
- Two linked disacharide tetrapeptide murein units (uncrosslinked, middle of chain) → 2 N-Acetyl-D-glucosamine(anhydrous)N-Acetylmuramyl-tetrapeptide in the periplasm. Murein lytic transglycosylase (murein4p4p) (periplasm), encoded by EKO11_1175 or EKO11_0765 or EKO11_3921 or mltA or EKO11_1074 or EKO11_2662.
- H2O + Two disacharide linked murein units, tripeptide crosslinked tripeptide (A2pm->A2pm) (middle of chain) → Two linked disacharide tripeptide murein units (uncrosslinked, middle of chain) in the periplasm. Murein L,D-endopeptidase (murein3px3p) (periplasm), no gene assigned.
- Two linked disacharide tripeptide murein units (uncrosslinked, middle of chain) → 2 N-Acetyl-D-glucosamine(anhydrous)N-Acetylmuramyl-tripeptide in the periplasm. Murein lytic transglycosylase (murein3p3p) (periplasm), encoded by EKO11_2662 or EKO11_0765 or EKO11_1175 or EKO11_3921 or mltA or EKO11_1074.
- H2O + Two disacharide linked murein units, pentapeptide corsslinked tripeptide (A2pm->A2pm) (middle of chain) → Two linked disacharide pentapeptide and tripeptide murein units (uncrosslinked, middle of chain) in the periplasm. Murein L,D-endopeptidase (murein5px3p) (periplasm), no gene assigned.

Genes: EKO11_2518, EKO11_2608, EKO11_2607, EKO11_2606, EKO11_2605, EKO11_2663, EKO11_2609, EKO11_2715, EKO11_2525, EKO11_3806, EKO11_1294, EKO11_0924, EKO11_4143, EKO11_2727, EKO11_3413, EKO11_2332, EKO11_2134, EKO11_2524, EKO11_3570, EKO11_0536, EKO11_1437, EKO11_1620, EKO11_1175, EKO11_0765, EKO11_3921, mltA, EKO11_1074, EKO11_2662, EKO11_4078